Organism: Homo sapiens
Source: LM22 leukocyte signature matrix

Signature genes expressed highest in this cell type (22):
- GZMH (granzyme H)
- CD247 (CD247 molecule)
- KLRC3 (killer cell lectin like receptor C3)
- KLRF1 (killer cell lectin like receptor F1)
- KLRK1 (killer cell lectin like receptor K1)
- S1PR5 (sphingosine-1-phosphate receptor 5)
- GZMM (granzyme M)
- IL18RAP (interleukin 18 receptor accessory protein)
- KLRD1 (killer cell lectin like receptor D1)
- KLRB1 (killer cell lectin like receptor B1)
- TTC38 (tetratricopeptide repeat domain 38)
- NAALADL1 (N-acetylated alpha-linked acidic dipeptidase like 1)
- CAMP (cathelicidin antimicrobial peptide)
- DEFA4 (defensin alpha 4)
- TEP1 (telomerase associated protein 1)
- CDHR1 (cadherin related family member 1)
- TBX21 (T-box transcription factor 21)
- ZNF135 (zinc finger protein 135)
- CD300A (CD300a molecule)
- ZBP1 (Z-DNA binding protein 1)
- PVRIG (PVR related immunoglobulin domain containing)
- PLEKHF1 (pleckstrin homology and FYVE domain containing 1)

Cell type: NK cells resting
